MetaCyc pathway: dermatan sulfate biosynthesis (late stages)

4 reactions in ModelSEED biochemistry, ordered through shared intermediates.

1. rxn19308 | polyglucuronate 5-epimerase | Chondroitin-D-glucuronates <=> DERMATAN-L-IDURONATE | EC 5.1.3.19
2. rxn21948 | [dermatan sulfate]-L-iduronyl 2-Osulfotransferase | 3-phosphoadenylylsulfate + DERMATAN-L-IDURONATE <=> Adenosine 3-5-bisphosphate + H+ + Dermatan-sulfate-L-IdoA2S | EC 2.8.2.-
3. rxn21939 | dermatan-4-sulfotransferase 1 | 3-phosphoadenylylsulfate + Dermatan-NacGal <=> Adenosine 3-5-bisphosphate + H+ + Dermatan-NAcGal-4-sulfates | EC 2.8.2.35
4. rxn24528 | N-acetylgalactosamine 4-sulfate 6-O-sulfotransferase | 3-phosphoadenylylsulfate + Dermatan-NAcGal-4-sulfates <=> Adenosine 3-5-bisphosphate + H+ + Dermatan-NAcGal-46-disulfates | EC 2.8.2.33

Classes: Glycosaminoglycan Biosynthesis; Polysaccharide Biosynthesis; Glycan Biosynthesis; Glycan Pathways; Carbohydrate Biosynthesis

Contained in: dermatan sulfate biosynthesis